A biochemical reaction

Equation:
CO2 + Hydrogen peroxide <=> CO + H2O + Oxygen

The reaction described above: Carbon-monoxide:oxygen oxidoreductase
KEGG reaction R00276
